OR7G2 (olfactory receptor, family 7, subfamily G, member 2)
Signalling relations curated in SPIKE. Organism: Homo sapiens.

Member of: Olfactory receptors-F7 (family)